A lipid-related gene of Rattus norvegicus (LIPID MAPS Proteome Database).

EC Number: 2.4.1.87;
Catalytic Activity: UDP-alpha-D-galactose + beta-D-galactosyl- (1->4)-beta-N-acetyl-D-glucosaminyl-R = UDP + alpha-D-galactosyl- (1->3)-beta-D-galactosyl-(1->4)-beta-N-acetylglucosaminyl-R.
Cofactor: Name=Mn(2+); Xref=ChEBI:CHEBI:29035; Evidence= ;
Function: Synthesizes the galactose-alpha(1,3)-galactose group by catalyzing the transfer of a galactose residue, with an alpha-1,3 linkage, on terminal lactosaminide (Gal-beta-1,4-GlcNAc-R) disaccharide borne by a glycoprotein or a glycolipid
Pathway: Protein modification; protein glycosylation.
Similarity: Belongs to the glycosyltransferase 6 family
Subcellular Location: Golgi apparatus, Golgi stack membrane {ECO:0000250}; Single-pass type II membrane protein . Note=Membrane-bound form in trans cisternae of Golgi
GO function: metal ion binding (IEA); N-acetyllactosaminide 3-alpha-galactosyltransferase activity (IEA)
GO process: protein glycosylation (IEA)
GO component: Golgi apparatus (IEA); integral component of membrane (IEA)
Domains: Glycosyl transferase, family 6; Nucleotide-diphospho-sugar transferases

Name of this entry: Ggta1, ABO-family member 5 (Rattus norvegicus).